# Kidney Neoplasm
Organism: Homo sapiens
Source: DisGeNet, disease

Members (40):
1. ABCB1, ATP7B, AURKA, AXL, BAP1, BCOR, BRAF, CCND1, CDKN1B, CYP1A1, DNM3, EIF4EBP1, ESCO2, FH, FIGNL1, FLCN, GSTT1, HAMP, HLTF, HPGDS, IL2, IL32, KYAT1, MAPK1, MAPK3, NDRG1, NF2, PTGS2, RAF1, RANBP1, RASSF5, SLC5A5, SOD2, TNFRSF9, TNFSF10, TPH1, TPT1, TSC2, UBE2T, VHL